Cwh43 mouse PMID:33459505
Organism: Mus musculus
Type: Gene Ontology causal activity model

Activities:
1. activity of Cwh43 [mutant phenotype: PMID 33459505]
   occurs in: brain ventricle [PMID 33459505]
   is causally upstream of or within brain development [mutant phenotype: PMID 33459505]

2. activity of Cwh43 [mutant phenotype: PMID 33459505]
   occurs in: cerebrospinal fluid [PMID 33459505]
   is causally upstream of or within cerebrospinal fluid circulation [mutant phenotype: PMID 33459505]

3. activity of Cwh43 [mutant phenotype: PMID 33459505]
   is causally upstream of or within protein modification process [mutant phenotype: PMID 33459505]

4. activity of Cwh43 [mutant phenotype: PMID 33459505]
   is causally upstream of or within walking behavior [mutant phenotype: PMID 33459505]

5. activity of Cwh43 [mutant phenotype: PMID 33459505]
   is causally upstream of or within neuromuscular process controlling balance [mutant phenotype: PMID 33459505]

6. activity of Cwh43 [mutant phenotype: PMID 33459505]
   is causally upstream of or within cilium organization [mutant phenotype: PMID 33459505]

7. activity of Cwh43 [mutant phenotype: PMID 33459505]
   is causally upstream of or within intracellular protein localization [mutant phenotype: PMID 33459505]

Gene products: Cwh43